MNXR100956: L amino acid ligase L glycine L glycine

Reaction: H(+) + ADP + glycylglycine + phosphate = 2 glycine + ATP
Mass and charge balanced.

The same reaction in each source database:
- BiGG LAAL1 (L amino acid ligase L glycine L glycine): ADP C10H12N5O10P2 + H+ + Phosphate + Glycylglycine C4H8N2O3 = ATP C10H12N5O13P3 + 2 Glycine
- ModelSEED rxn09897 (L-amino acid ligase (L-glycine-L-glycine); LAAL1): ATP + 2 Glycine = ADP + Phosphate + H+ + Glycylglycine
